Lipid Metabolism:Fatty acid metabolism in an organism that the file does not name
Subsystem of OptFlux repository model iCY1106, a genome-scale metabolic model of an organism that the file does not name. It holds 55 reactions and 22 genes.

1. Long-chain acyl-CoA synthetase (MAL0973), EC 6.2.1.3
   adenosine 5'-triphosphate + CoA + butyrate → adenosine 5'-monophosphate + diphosphate + butanoyl-coa  (cytoplasm)
   Genes: (MA-072-331) or (MA-153-465) or (MA-153-526) or (MA-184-381) or (MA-213-310) or (MA-334-315)

2. Long-chain acyl-CoA synthetase (MAL0983), EC 6.2.1.3
   adenosine 5'-triphosphate + CoA + octanoate → adenosine 5'-monophosphate + diphosphate + octanoyl-coa  (cytoplasm)
   Genes: (MA-072-331) or (MA-153-465) or (MA-153-526) or (MA-184-381) or (MA-213-310) or (MA-334-315)

3. Long-chain acyl-CoA synthetase (MAL0989), EC 6.2.1.3
   adenosine 5'-triphosphate + CoA + decanoate → adenosine 5'-monophosphate + diphosphate + decanoyl-coa  (cytoplasm)
   Genes: (MA-072-331) or (MA-153-465) or (MA-153-526) or (MA-184-381) or (MA-213-310) or (MA-334-315)

4. Long-chain acyl-CoA synthetase (MAL0995), EC 6.2.1.3
   adenosine 5'-triphosphate + CoA + dodecanoate → adenosine 5'-monophosphate + diphosphate + dodecanoyl-coa  (cytoplasm)
   Genes: (MA-072-331) or (MA-153-465) or (MA-153-526) or (MA-184-381) or (MA-213-310) or (MA-334-315)

5. Long-chain acyl-CoA synthetase (MAL1001), EC 6.2.1.3
   adenosine 5'-triphosphate + CoA + myristate → adenosine 5'-monophosphate + diphosphate + myristoyl-coa  (cytoplasm)
   Genes: (MA-072-331) or (MA-153-465) or (MA-153-526) or (MA-184-381) or (MA-213-310) or (MA-334-315)

6. Long-chain acyl-CoA synthetase (MAL1031), EC 6.2.1.3
   adenosine 5'-triphosphate + CoA + Palmitic acid → adenosine 5'-monophosphate + diphosphate + hexadecanoyl-coa  (cytoplasm)
   Genes: (MA-072-331) or (MA-153-465) or (MA-153-526) or (MA-184-381) or (MA-213-310) or (MA-334-315)

7. Long-chain acyl-CoA synthetase (MAL1032), EC 6.2.1.3
   adenosine 5'-triphosphate + CoA + octadecanoate → adenosine 5'-monophosphate + diphosphate + octadecanoyl-coa  (cytoplasm)
   Genes: (MA-072-331) or (MA-153-465) or (MA-153-526) or (MA-184-381) or (MA-213-310) or (MA-334-315)

8. Long-chain acyl-CoA synthetase (MAL1033), EC 6.2.1.3
   adenosine 5'-triphosphate + CoA + Icosanoic acid → H+ + adenosine 5'-monophosphate + diphosphate + Eicosanoyl-CoA  (cytoplasm)
   Genes: (MA-072-331) or (MA-153-465) or (MA-153-526) or (MA-184-381) or (MA-213-310) or (MA-334-315)

9. acyl-CoA oxidase (MAL1110), EC 1.3.3.6
   FAD + Tetracosanoyl-CoA → FADH2 + c24dcoa  (mitochondrion)
   Genes: (MA-067-75) or (MA-101-86) or (MA-101-142) or (MA-112-17) or (MA-112-171) or (MA-120-1) or (MA-153-685) or (MA-173-111)

10. Enoyl-CoA hydratase (MAL1111), EC 4.2.1.17
   H2O + c24dcoa → c24hcoa  (mitochondrion)
   Genes: (MA-139-12) or (MA-326-201)

11. 3-hydroxyacyl-CoA dehydrogenase (MAL1112), EC 1.1.1.35
   nad+ + c24hcoa → NADH + H+ + c24ocoa  (mitochondrion)
   Genes: MA-101-233

12. acetyl-CoA C-acyltransferase (MAL1113), EC 2.3.1.16
   CoA + c24ocoa → acetyl coenzyme a + Docosanoyl-CoA  (mitochondrion)
   Genes: MA-189-293

13. acyl-CoA oxidase (MAL1114), EC 1.3.3.6
   FAD + Docosanoyl-CoA → FADH2 + c22dcoa  (mitochondrion)
   Genes: (MA-067-75) or (MA-101-86) or (MA-101-142) or (MA-112-17) or (MA-112-171) or (MA-120-1) or (MA-153-685) or (MA-173-111)

14. Enoyl-CoA hydratase (MAL1115), EC 4.2.1.17
   H2O + c22dcoa → c22hcoa  (mitochondrion)
   Genes: (MA-139-12) or (MA-326-201)

15. 3-hydroxyacyl-CoA dehydrogenase (MAL1116), EC 1.1.1.35
   nad+ + c22hcoa → NADH + H+ + c22ocoa  (mitochondrion)
   Genes: MA-101-233

16. acetyl-CoA C-acyltransferase (MAL1117), EC 2.3.1.16
   CoA + c22ocoa → acetyl coenzyme a + Eicosanoyl-CoA  (mitochondrion)
   Genes: MA-189-293

17. acyl-CoA oxidase (MAL1118), EC 1.3.3.6
   FAD + Eicosanoyl-CoA → FADH2 + c20dcoa  (mitochondrion)
   Genes: (MA-067-75) or (MA-101-86) or (MA-101-142) or (MA-112-17) or (MA-112-171) or (MA-120-1) or (MA-153-685) or (MA-173-111)

18. Enoyl-CoA hydratase (MAL1119), EC 4.2.1.17
   H2O + c20dcoa → c20hcoa  (mitochondrion)
   Genes: (MA-139-12) or (MA-326-201)

19. 3-hydroxyacyl-CoA dehydrogenase (MAL1120), EC 1.1.1.35
   nad+ + c20hcoa → NADH + H+ + c20ocoam]  (mitochondrion)
   Genes: MA-101-233

20. acetyl-CoA C-acyltransferase (MAL1121), EC 2.3.1.16
   CoA + c20ocoam] → acetyl coenzyme a + octadecanoyl-coa  (mitochondrion)
   Genes: MA-189-293

21. acyl-CoA oxidase (MAL1122), EC 1.3.3.6
   FAD + octadecanoyl-coa → FADH2 + c18dcoa  (mitochondrion)
   Genes: (MA-067-75) or (MA-101-86) or (MA-101-142) or (MA-112-17) or (MA-112-171) or (MA-120-1) or (MA-153-685) or (MA-173-111)

22. Enoyl-CoA hydratase (MAL1123), EC 4.2.1.17
   H2O + c18dcoa → c18hcoa  (mitochondrion)
   Genes: (MA-139-12) or (MA-326-201)

23. 3-hydroxyacyl-CoA dehydrogenase (MAL1124), EC 1.1.1.35
   nad+ + c18hcoa → NADH + H+ + c18ocoa  (mitochondrion)
   Genes: MA-101-233

24. acetyl-CoA C-acyltransferase (MAL1125), EC 2.3.1.16
   CoA + c18ocoa → acetyl coenzyme a + hexadecanoyl-coa  (mitochondrion)
   Genes: MA-189-293

25. acyl-CoA oxidase (MAL1127), EC 1.3.3.6
   FAD + hexadecanoyl-coa → FADH2 + hexadec-2-enoyl-coa  (mitochondrion)
   Genes: (MA-067-75) or (MA-101-86) or (MA-101-142) or (MA-112-17) or (MA-112-171) or (MA-120-1) or (MA-153-685) or (MA-173-111)

26. Enoyl-CoA hydratase (MAL1128), EC 4.2.1.17
   H2O + hexadec-2-enoyl-coa → 3-hydroxyhexadecanoyl-coa  (mitochondrion)
   Genes: (MA-139-12) or (MA-326-201)

27. 3-hydroxyacyl-CoA dehydrogenase (MAL1129), EC 1.1.1.35
   nad+ + 3-hydroxyhexadecanoyl-coa → NADH + H+ + 3-oxohexadecanoyl-coa  (mitochondrion)
   Genes: MA-101-233

28. acetyl-CoA C-acyltransferase (MAL1130), EC 2.3.1.16
   CoA + 3-oxohexadecanoyl-coa → acetyl coenzyme a + myristoyl-coa  (mitochondrion)
   Genes: MA-189-293

29. acyl-CoA oxidase (MAL1131), EC 1.3.3.6
   FAD + myristoyl-coa → FADH2 + tetradec-2-enoyl-coa  (mitochondrion)
   Genes: (MA-067-75) or (MA-101-86) or (MA-101-142) or (MA-112-17) or (MA-112-171) or (MA-120-1) or (MA-153-685) or (MA-173-111)

30. Enoyl-CoA hydratase (MAL1132), EC 4.2.1.17
   H2O + tetradec-2-enoyl-coa → 3-hydroxymyristoyl-coa  (mitochondrion)
   Genes: (MA-139-12) or (MA-326-201)

31. 3-hydroxyacyl-CoA dehydrogenase (MAL1133), EC 1.1.1.35
   nad+ + 3-hydroxymyristoyl-coa → NADH + H+ + 3-oxomyristoyl-coa  (mitochondrion)
   Genes: MA-101-233

32. acetyl-CoA C-acyltransferase (MAL1134), EC 2.3.1.16
   CoA + 3-oxomyristoyl-coa → acetyl coenzyme a + dodecanoyl-coa  (mitochondrion)
   Genes: MA-189-293

33. acyl-CoA oxidase (MAL1135), EC 1.3.3.6
   FAD + dodecanoyl-coa → FADH2 + dodec-2-enoyl-coa  (mitochondrion)
   Genes: (MA-067-75) or (MA-101-86) or (MA-101-142) or (MA-112-17) or (MA-112-171) or (MA-120-1) or (MA-153-685) or (MA-173-111)

34. Enoyl-CoA hydratase (MAL1136), EC 4.2.1.17
   H2O + dodec-2-enoyl-coa → 3-hydroxydodecanoyl-coa  (mitochondrion)
   Genes: (MA-139-12) or (MA-326-201)

35. 3-hydroxyacyl-CoA dehydrogenase (MAL1137), EC 1.1.1.35
   nad+ + 3-hydroxydodecanoyl-coa → NADH + H+ + 3-oxododecanoyl-coa  (mitochondrion)
   Genes: MA-101-233

36. acetyl-CoA C-acyltransferase (MAL1138), EC 2.3.1.16
   CoA + 3-oxododecanoyl-coa → acetyl coenzyme a + decanoyl-coa  (mitochondrion)
   Genes: MA-189-293

37. acyl-CoA oxidase (MAL1139), EC 1.3.3.6
   FAD + decanoyl-coa → FADH2 + dec-2-enoyl-coa  (mitochondrion)
   Genes: (MA-067-75) or (MA-101-86) or (MA-101-142) or (MA-112-17) or (MA-112-171) or (MA-120-1) or (MA-153-685) or (MA-173-111)

38. Enoyl-CoA hydratase (MAL1140), EC 4.2.1.17
   H2O + dec-2-enoyl-coa → 3-hydroxydecanoyl-coa  (mitochondrion)
   Genes: (MA-139-12) or (MA-326-201)

39. 3-hydroxyacyl-CoA dehydrogenase (MAL1141), EC 1.1.1.35
   nad+ + 3-hydroxydecanoyl-coa → NADH + H+ + 3-oxodecanoyl-coa  (mitochondrion)
   Genes: MA-101-233

40. acetyl-CoA C-acyltransferase (MAL1142), EC 2.3.1.16
   CoA + 3-oxodecanoyl-coa → acetyl coenzyme a + octanoyl-coa  (mitochondrion)
   Genes: MA-189-293

41. acyl-CoA oxidase (MAL1143), EC 1.3.3.6
   FAD + octanoyl-coa → FADH2 + oct-2-enoyl-coa  (mitochondrion)
   Genes: (MA-067-75) or (MA-101-86) or (MA-101-142) or (MA-112-17) or (MA-112-171) or (MA-120-1) or (MA-153-685) or (MA-173-111)

42. Enoyl-CoA hydratase (MAL1144), EC 4.2.1.17
   H2O + oct-2-enoyl-coa → 3-hydroxyoctanoyl-coa  (mitochondrion)
   Genes: (MA-139-12) or (MA-326-201)

43. 3-hydroxyacyl-CoA dehydrogenase (MAL1145), EC 1.1.1.35
   nad+ + 3-hydroxyoctanoyl-coa → NADH + H+ + 3-oxooctanoyl-coa  (mitochondrion)
   Genes: MA-101-233

44. acetyl-CoA C-acyltransferase (MAL1146), EC 2.3.1.16
   CoA + 3-oxooctanoyl-coa → acetyl coenzyme a + hexanoyl-coa  (mitochondrion)
   Genes: MA-189-293

45. medium-chain acyl-CoA dehydrogenase (MAL1147), EC 1.3.3.6
   FAD + hexanoyl-coa → FADH2 + hex-2-enoyl-coa  (mitochondrion)
   Genes: (MA-067-75) or (MA-101-86) or (MA-101-142) or (MA-112-17) or (MA-112-171) or (MA-120-1) or (MA-153-685) or (MA-173-111)

46. Enoyl-CoA hydratase (MAL1148), EC 4.2.1.17
   H2O + hex-2-enoyl-coa → 3-hydroxyhexanoyl-coa  (mitochondrion)
   Genes: (MA-139-12) or (MA-326-201)

47. 3-hydroxyacyl-CoA dehydrogenase (MAL1149), EC 1.1.1.35
   nad+ + 3-hydroxyhexanoyl-coa → NADH + H+ + 3-oxohexanoyl-coa  (mitochondrion)
   Genes: MA-101-233

48. acetyl-CoA C-acyltransferase (MAL1150), EC 2.3.1.16
   CoA + 3-oxohexanoyl-coa → acetyl coenzyme a + butanoyl-coa  (mitochondrion)
   Genes: MA-189-293

49. medium-chain acyl-CoA dehydrogenase (MAL1151), EC 1.3.3.6
   FAD + butanoyl-coa → FADH2 + but-2-enoyl-coa  (mitochondrion)
   Genes: (MA-067-75) or (MA-101-86) or (MA-101-142) or (MA-112-17) or (MA-112-171) or (MA-120-1) or (MA-153-685) or (MA-173-111)

50. Long-chain acyl-CoA synthetase (MAL1126), EC 6.2.1.3
   CoA + adenosine 5'-triphosphate + Palmitic acid → diphosphate + adenosine 5'-monophosphate + hexadecanoyl-coa  (mitochondrion)
   Genes: MA-184-381

51. glutaryl-CoA dehydrogenase (MAL1155), EC 1.3.8.6
   H+ + FAD + glutaryl-coa → CO2 + FADH2 + but-2-enoyl-coa  (mitochondrion)
   Genes: MA-067-102

52. NAD-dependent alcohol dehydrogenase (MAL1156), EC 1.1.1.1
   nad+ + glycerol → H+ + NADH + d-glyceraldehyde  (cytoplasm)
   Genes: MA-073-27

53. Long-chain acyl-CoA synthetase (MAL1161), EC 6.2.1.3
   adenosine 5'-triphosphate + CoA + hexadecenoate → adenosine 5'-monophosphate + diphosphate + hexadecenoyl-CoA  (cytoplasm)
   Genes: (MA-073-505) or (MA-072-331)

54. Long-chain acyl-CoA synthetase (MAL1322), EC 6.2.1.3
   adenosine 5'-triphosphate + CoA + hexanoate → adenosine 5'-monophosphate + diphosphate + hexanoyl-coa  (cytoplasm)
   Genes: (MA-073-505) or (MA-072-331) or (MA-153-465) or (MA-153-526) or (MA-184-381) or (MA-213-310) or (MA-334-315)

55. NADPH--cytochrome P450 reductase (MAL1324), EC 1.6.2.4
   NADPH [cytoplasm] + 2 ferricytochrome c [mitochondrion] → NADP+ [cytoplasm] + H+ [mitochondrion] + 2 ferrocytochrome c [mitochondrion]
   Genes: MA-334-496